YNCE0029C (SGD:S000006603)
GO-CAM causal activity model. Organism: Saccharomyces cerevisiae S288C.

Annotated activities:
- YNCE0029C acts in translational elongation [PMID 9023104]
- YNCE0029C has triplet codon-amino acid adaptor activity [PMID 9023104]
Other statements:
- YNCE0029C (located in cytosol) [PMID 9023104]